Ligand: Progesterone (made or released through Hsd3b1)
Organism: Mus musculus

Receptors in cell-cell communication lists:
- Catsper1+Catsperb: listed by CellChatDB v2; Progesterone signalling; non-protein signaling
- Catsper1+Catsperd: listed by CellChatDB v2; Progesterone signalling; non-protein signaling
- Catsper2+Catsperb: listed by CellChatDB v2; Progesterone signalling; non-protein signaling
- Catsper2+Catsperd: listed by CellChatDB v2; Progesterone signalling; non-protein signaling
- Catsper3+Catsperb: listed by CellChatDB v2; Progesterone signalling; non-protein signaling
- Catsper3+Catsperd: listed by CellChatDB v2; Progesterone signalling; non-protein signaling
- Catsper4+Catsperb: listed by CellChatDB v2; Progesterone signalling; non-protein signaling
- Catsper4+Catsperd+Chrne: listed by CellChatDB v2; Progesterone signalling; non-protein signaling